Ligand: BICD1
Organism: Homo sapiens
Protein name: Protein bicaudal D homolog 1

Receptors in cell-cell communication lists:
- F2R (Proteinase-activated receptor 1): listed by Cellinker (via LIANA)